MNXR156257: CDP-ethanolamine: diacylglycerol ethanolamine phosphotransferase (18:1(9Z)/18:3(6Z,9Z,12Z))

Reaction: 1,2-Diacyl-sn-glycerol(18:1(9Z)/18:3(6Z,9Z,12Z)) (MNXM1091547) + CDP-ethanolamine (MNXM1103456) = Phosphatidylethanolamine(18:1(9Z)/18:3(6Z,9Z,12Z)) (MNXM1093881) + CMP (MNXM1103302)
Not balanced or not checked.

The same reaction in each source database:
- BiGG ETHAPT_OLE_GLNA_c (CDP-ethanolamine: diacylglycerol ethanolamine phosphotransferase (18:1(9Z)/18:3(6Z,9Z,12Z))): CMP C9H12N3O8P + H+ + Phosphatidylethanolamine(18:1(9Z)/18:3(6Z,9Z,12Z)) = CDPethanolamine C11H19N4O11P2 + 1,2-Diacyl-sn-glycerol(18:1(9Z)/18:3(6Z,9Z,12Z))
